Agonist and antagonist roles for Ang2 on Tie2 function
The Complex Role of Angiopoietin-2 in the Angiopoietin–Tie Signaling Pathway. Gavin Thurston, et al. Cold Spring Harb Perspect Med. 2012 Sep;2(9):a006650. PMC3426817, Figure 2

Model of agonist and antagonist roles for Ang2 on Tie2 function. In quiescent, mature vessels, Ang1 promotes strong activation of the Tie2/PI3K/AKT pathway. Ang2 expression is low because of AKT-mediated inhibition of the FOXO1 transcription factor. Low AKT activity, for example, when Ang1/Tie2 signaling is weak, results in activation of FOXO1 and increased Ang2 expression. In this setting, Ang2 activates Tie2 phosphorylation, thereby compensating for the absence of a strong Ang1 signal. As discussed in the text, some evidence indicates that Ang2 promotes tumor angiogenesis via activation of Tie2. Expression of Ang2 can also be induced during inflammation, perhaps by TNFα or other cytokines. In this setting, Ang2 may cause a decrease in Tie2 phosphorylation, by competing with the strong agonist Ang1. Inhibition of Tie2 signaling appears to make the endothelium more responsive to inflammatory stimuli. It should be stressed that only in very few instances have changes in Tie2 phosphorylation been directly measured in vivo. Thus, as discussed in the text, models of Ang2 mechanism of action are based largely on indirect evidence.
